MNXR100523: H6' phosphoethanolaminyl transferase, endoplasmic reticulum

Reaction: phosphatidylethanolamine + Phosphoethanolaminyl-trimannosyl-glucosaminyl-acylphosphatidylinositol (H6') = Diacylglycerol (homo sapiens) + (phosphoethanolaminyl-mannosyl),(phosphoethanolaminyl)-dimannosyl-glucosaminyl-acylphosphatidylinositol (H7')
Not balanced or not checked.

The same reaction in each source database:
- BiGG H6_ET2er (H6' phosphoethanolaminyl transferase, endoplasmic reticulum): Diacylglycerol (homo sapiens) + (phosphoethanolaminyl-mannosyl),(phosphoethanolaminyl)-dimannosyl-glucosaminyl-acylphosphatidylinositol (H7') = Phosphoethanolaminyl-trimannosyl-glucosaminyl-acylphosphatidylinositol (H6') + Phosphatidylethanolamine (homo sapiens)
